Curated chemical-gene interactions, Comparative Toxicogenomics Database
Organism: organism not stated

Interactions in context:
- CHST14 protein results in increased chemical synthesis of the compound (PMID 20004762)

Compound: Dermatan Sulfate (MeSH D003871)
